# PCYT1B, phosphate cytidylyltransferase 1, choline, beta (Macaca mulatta)

Lipid-related gene in the LIPID MAPS Proteome Database (LMP014496). Gene ID 701760. UniProt F6PX29.

Alternate names: choline-phosphate cytidylyltransferase B;
Map Location: chromosome:X
KEGG pathways: Glycerophospholipid metabolism; Metabolic pathways; Phosphatidylcholine (PC) biosynthesis, choline => PC
GO function: nucleotidyltransferase activity (IEA)
GO process: biosynthetic process (IEA); ovarian follicle development (IEA); spermatogenesis (IEA)
Domains: Cytidyltransferase-like domain; Rossmann-like alpha/beta/alpha sandwich fold